2-phospho-L-lactate (cpd15809) in ModelSEED biochemistry

formula C3H4O6P, charge -3, mass 167.0

BiGG 2plac__L

Formed in:
- GTP + L-Lactate <=> GDP + H+ + 2-phospho-L-lactate (rxn10420)
Consumed in:
- GTP + H+ + 2-phospho-L-lactate <=> PPi + lactyl-(2)-diphospho-(5')-guanosine (rxn10567)